UXT: innate immunity interactions
Curated in InnateDB. Organism: Homo sapiens.

SARM1 physically associates with UXT (physical association). anti tag coimmunoprecipitation, epithelial cell, embryonic kidney cell line, PMID 24021647